Relations of Homo sapiens OR11G2 in Comparative Toxicogenomics Database, through Pathway Commons
Pathway Commons computed the links between genes from records about chemicals. Many just mean that two genes share a chemical or a treatment in the cited papers.

OR11G2 is affected by CGP 52608 [PMID 28238834]; Resveratrol [PMID 23557933]; aflatoxin B1 [PMID 27153756]; benzo[a]pyrene [PMID 27901495]; butanal [PMID 26079696]; cadmium atom [PMID 35301059]; maleic acid [PMID 28392987].
OR11G2 is in a complex with RORA.